AVT1 (SGD:S000003761)
Organism: Saccharomyces cerevisiae S288C
Type: Gene Ontology causal activity model

Annotated activities:
- AVT1 has L-glutamine transmembrane transporter activity [mutant phenotype: PMID 11274162]
- AVT1 has L-isoleucine transmembrane transporter activity [mutant phenotype: PMID 11274162]
- AVT1 has L-tyrosine transmembrane transporter activity [mutant phenotype: PMID 11274162]
- AVT1 acts in amino acid transport [mutant phenotype: PMID 11274162]
- AVT1 acts in amino acid transmembrane transport [mutant phenotype: PMID 11274162]
- AVT1 acts in proline transport [mutant phenotype: PMID 27246536]
- AVT1 acts in vacuolar transport [mutant phenotype: PMID 11274162]
Other statements:
- AVT1 (located in fungal-type vacuole membrane) [high throughput direct assay: PMID 26928762]
- AVT1 (located in fungal-type vacuole) [direct assay: PMID 11274162]